# ITGAV-ITGB5 complex

Organism: Homo sapiens
Source: CORUM
Cell line: placenta cells
Purification: affinity chromatography technology
Reference: PMID 1694173

Subunits (2):
- ITGB5 (integrin subunit beta 5): Integrin beta-5
- ITGAV (integrin subunit alpha V): Integrin alpha-V

Synonyms: alphaV-beta5 integrin complex
Functions: protein binding; cell adhesion; integrin complex
